Regulator: GLUL
Type: protein
Organism: Homo sapiens
Identifier: P15104
Protein name: Glutamine synthetase

Targets:
- GLUL up-regulates the quantity of L-glutamine zwitterion (small molecule) by chemical modification. PMID 30158707
- GLUL down-regulates the quantity of L-glutamate(1-) (small molecule) by chemical modification. PMID 30158707
- GLUL down-regulates the quantity of ammonium (small molecule) by chemical modification. PMID 30158707